Relations of Homo sapiens IGHA2 in Comparative Toxicogenomics Database, through Pathway Commons

IGHA2 is affected by 2,2',4,4'-Tetrabromodiphenyl ether [PMID 31675489]; 2,4,6-tribromophenol [PMID 31675489]; 2,4-dibromophenyl 2,4,6-tribromophenyl ether [PMID 31675489]; 3,3',5,5'-tetrabromobisphenol A [PMID 31675489]; bisphenol A [PMID 31675489]; decabromodiphenyl ether [PMID 31675489].